Organism: Mus musculus
Source: TRRUST v2
Content: regulatory links found by sentence-based text mining and checked by hand

Activated targets (1):
- Mmp9 (matrix metallopeptidase 9): PMID 11114721

Transcription factor: Ilk (integrin linked kinase)
